Kinase or kinase group: Tor drome
Species: Drosophila melanogaster
Database: Phospho.ELM

Substrates and sites (2):
- tor (torso): Y630 DQTHSSRCETYTLTRITNAAD; Y918 VEQVPCEEELYLEPLN; PMID 8598287, 9885560
- CG10539-PA: T398 ESANLIFQGFTYVAPSILEDM; PMID 17570358
